Organism: Gallus gallus
Source: PhosphoSitePlus regulatory sites

Modified sites with a known effect (7):
- K4 dimethylation: ____ARTkQTARKST | domain Histone | process: chromatin organization, altered; transcription, induced | PMID 17913747
- K4 trimethylation: ____ARTkQTARKST | domain Histone | process: chromatin organization, altered; transcription, induced | PMID 17913747; 23028147
- K9 dimethylation: RTKQTARkSTGGKAP | domain Histone | process: transcription, inhibited | PMID 19950192
- K9 acetylation: RTKQTARkSTGGKAP | domain Histone | process: transcription, induced | PMID 19950192
- S10 phosphorylation: TKQTARKsTGGKAPR | domain Histone | function: molecular association, regulation | process: chromatin organization, altered; transcription, induced | other binding: DNA (induced) | PMID 17913747
- K27 trimethylation: LATKAARkSAPATGG | domain Histone | process: chromatin organization, altered; transcription, inhibited | PMID 23028147
- S28 phosphorylation: ATKAARKsAPATGGV | domain Histone | function: molecular association, regulation | process: chromatin organization, altered; transcription, induced | other binding: DNA (disrupted) | PMID 17913747

Protein: H3F3C (H3.3 variant histone A)
Protein type: DNA-binding
UniProt: P84229
